ABCC1 (Homo sapiens): relations recorded in Comparative Toxicogenomics Database (part 1 of 2)
Gene-to-gene relations here were derived automatically, often by joining two papers through a shared chemical. They need not mean that one gene acts on the other.

ABCC1 catalyses a step that follows the step catalysed by ABCB1 [PMID 15861398, 20350534, 24161697]; ABCC2 [PMID 15744065, 22027652]; ABCG2 [PMID 19232821, 20350534, 24161697]; AKR1B1 [PMID 20350534, 24161697, 37257577]; ALOX5AP [PMID 2753893, 7937884, 8052639, 10064732, 11306701]; CXCL8 [PMID 17272743, 19053318, 28238931]; LTC4S [PMID 2753893, 7937884, 8052639, 10064732, 10666225, 11306701]; MPO [PMID 17272743, 19053318, 31288001]; NNMT [PMID 17272743, 19053318, 31909875]; PLA2G5 [PMID 9495842, 11306701]; SLC22A4 [PMID 20350534, 24161697, 37453608]; SLC22A5 [PMID 20350534, 24161697, 37453608]; SLC29A4 [PMID 20350534, 24161697, 37453608]; SLC9A1 [PMID 20350534, 24161697]; SNCA [PMID 17272743, 19053318, 27424009]; SOD2 [PMID 15130278, 17272743, 19053318].
ABCC1 catalyses a step that precedes the step catalysed by AKR1A1 [PMID 12088114, 15041471, 15498506, 18276838, 18322072, 35972551]; AKR1B1 [PMID 10510318, 12088114, 15041471, 15498506, 35972551]; AKR1B10 [PMID 12088114, 15041471, 15498506, 19028477, 21640744, 35972551]; AKR1C3 [PMID 12088114, 15041471, 15498506, 20837989, 32588086, 33025066 and 1 more]; AOX1 [PMID 20444863, 27297967]; APEX1 [PMID 10190555, 12088114, 15041471, 15498506, 35972551]; CBR1 [PMID 12088114, 15041471, 15498506, 18579125, 19204081, 20670211 and 3 more]; CBR3 [PMID 12088114, 15041471, 15498506, 20007405, 35972551]; FPGS [PMID 20072153, 25013492, 27297967]; GSTA1 [PMID 8886613, 9084911, 12485947, 12504668, 15498506, 15561710 and 3 more]; GSTA2 [PMID 9084911, 9877184, 12485947, 12504668, 15498506, 15561710 and 3 more]; GSTA4 [PMID 12485947, 12504668, 14727915, 15498506, 15561710, 15845416 and 1 more]; GSTM1 [PMID 6095330, 7826396, 8886613, 9084911, 9545290, 10973735 and 6 more]; GSTM2 [PMID 8924604, 10858281, 12485947, 12504668, 15498506, 15561710 and 2 more]; GSTM3 [PMID 9545290, 12485947, 12504668, 15498506, 15561710, 15845416 and 1 more]; GSTP1 [PMID 7826396, 8886613, 9877184, 12485947, 12504668, 15498506 and 3 more]; GSTT1 [PMID 12485947, 12504668, 14727918, 15498506, 15561710, 15845416 and 1 more]; GSTZ1 [PMID 1846734, 12485947, 12504668, 15498506, 15561710, 15845416 and 1 more]; MPO [PMID 12485947, 12504668, 15498506, 15561710, 15845416, 19053318]; MTHFR [PMID 15753437, 19391036, 27297967]; MTR [PMID 15753437, 27297967]; TCN2 [PMID 15753437, 27297967].
ABCC1 changes the state of A1CF [PMID 12018890, 23052202, 26598702]; AAMP [PMID 12018890, 23052202, 26598702]; ABHD12B [PMID 12018890, 23052202, 26598702]; ABHD5 [PMID 12018890, 23052202, 26598702]; ABL1 [PMID 12018890, 23052202, 24129092, 33070465]; ACOX1 [PMID 12018890, 23052202, 26598702]; ACSBG1 [PMID 12018890, 23052202, 26598702]; ADAT3 [PMID 12018890, 23052202, 26598702]; ADH1B [PMID 12018890, 23052202, 26598702]; ADH5 [PMID 12018890, 23052202, 26598702]; ADSL [PMID 12018890, 23052202, 26598702]; AGO2 [PMID 12018890, 23052202, 29662624]; AHCYL2 [PMID 12018890, 23052202, 26598702]; AKR1A1 [PMID 12018890, 23052202, 26598702]; AKR1B1 [PMID 11306073, 12485947, 12504668, 15498506, 15561710, 15845416 and 1 more]; AKR1C1 [PMID 12018890, 23052202, 26598702]; AKR1C2 [PMID 12018890, 23052202, 26598702]; AKR1C3 [PMID 12018890, 23052202, 26598702]; AKR1C4 [PMID 12018890, 23052202, 26598702]; AKR7A3 [PMID 12018890, 23052202, 26598702]; AKT1 [PMID 12018890, 18566239, 21655183, 23052202]; ALB [PMID 12018890, 12485947, 12504668, 15498506, 15561710, 15845416 and 6 more]; ALDH1A1 [PMID 12018890, 23052202, 26598702]; ALDH1A3 [PMID 12018890, 23052202, 26598702]; ALDH4A1 [PMID 12018890, 23052202, 26598702].
ABCC1 changes the state of ALDOC [PMID 12018890, 23052202, 26598702]; ALKBH4 [PMID 12018890, 23052202, 26598702]; AMD1 [PMID 12018890, 23052202, 26598702]; ANKHD1 [PMID 12018890, 23052202, 26598702]; ANKRD20A5P [PMID 12018890, 23052202, 26598702]; ANKRD39 [PMID 12018890, 23052202, 26598702]; ANKRD40 [PMID 12018890, 23052202, 26598702]; ANKS1A [PMID 12018890, 23052202, 26598702]; ANXA11 [PMID 12018890, 23052202, 26598702]; ANXA2R [PMID 12018890, 23052202, 26598702]; ANXA9 [PMID 12018890, 23052202, 26598702]; AP2B1 [PMID 12018890, 23052202, 26598702]; APOE [PMID 12018890, 23052202, 26598702]; APTX [PMID 12018890, 23052202, 26598702]; AR [PMID 12018890, 19131511, 23052202, 25752796, 27297967]; ARFGAP3 [PMID 12018890, 23052202, 26598702]; ARL8B [PMID 12018890, 23052202, 26598702]; ARPC3 [PMID 12018890, 23052202, 26598702]; AS3MT [PMID 12018890, 12485947, 12504668, 15498506, 15561710, 15845416 and 5 more]; ASB11 [PMID 12018890, 23052202, 26598702]; ASB9 [PMID 12018890, 23052202, 26598702]; ASRGL1 [PMID 12018890, 23052202, 26598702]; ATF4 [PMID 12485947, 12504668, 15498506, 15561710, 15845416, 19053318 and 1 more]; ATG12 [PMID 12018890, 23052202, 28978663]; ATG5 [PMID 12018890, 23052202, 28978663].
ABCC1 changes the state of ATP6V1E1 [PMID 12018890, 23052202, 26598702]; AURKC [PMID 12018890, 23052202, 26598702]; AVP [PMID 3176582, 27297967]; BABAM1 [PMID 12018890, 23052202, 26598702]; BAX [PMID 12018890, 15131059, 15735709, 16020671, 17374990, 18412143 and 1 more]; BCAR1 [PMID 12018890, 23052202, 26598702]; BCCIP [PMID 12018890, 23052202, 26598702]; BCL2 [PMID 11739184, 12018890, 15761769, 17374990, 18412143, 20403207 and 1 more]; BCL2L11 [PMID 12018890, 23052202, 24956101]; BCL2L12 [PMID 12018890, 23052202, 26598702]; BCR [PMID 12018890, 23052202, 24129092]; BDH2 [PMID 12018890, 23052202, 26598702]; BECN1 [PMID 12018890, 23052202, 33070465]; BID [PMID 10648417, 10721769, 12018890, 12088114, 12148893, 12485947 and 37 more]; BIRC7 [PMID 12018890, 23052202, 26598702]; BUB1B [PMID 12018890, 19781537, 23052202]; CA3 [PMID 12018890, 23052202, 26598702]; CALB2 [PMID 12018890, 23052202, 26598702]; CAPN1 [PMID 12018890, 23052202, 25258189]; CARS1 [PMID 12018890, 23052202, 26598702]; CASP1 [PMID 12018890, 23052202]; CASP12 [PMID 12018890, 19695276, 21145380, 23052202, 26110921, 27461142]; CASP3 [PMID 10477740, 11146441, 11304686, 11739184, 12018890, 12088114 and 98 more]; CASP4 [PMID 12018890, 22922937, 23052202, 25258189, 26598702]; CASP7 [PMID 12018890, 12480548, 12485947, 12504668, 15498506, 15561710 and 9 more].
ABCC1 changes the state of CASP8 [PMID 12018890, 12485947, 12504668, 15498506, 15561710, 15845416 and 14 more]; CASP9 [PMID 12018890, 12088114, 12480548, 15041471, 15498506, 15688020 and 26 more]; CBLN4 [PMID 12018890, 23052202, 26598702]; CC2D2B [PMID 12018890, 23052202, 26598702]; CCDC6 [PMID 12018890, 23052202, 26598702]; CCDC92 [PMID 12018890, 23052202, 26598702]; CCL18 [PMID 12018890, 18424721, 23052202]; CCL2 [PMID 10919993, 12485947, 12504668, 15498506, 15561710, 15845416 and 3 more]; CCL5 [PMID 10919993, 12485947, 12504668, 15498506, 15561710, 15845416 and 1 more]; CCNE1 [PMID 10850458, 12018890, 23052202]; CCT7 [PMID 12018890, 23052202, 26598702]; CCT8 [PMID 12018890, 23052202, 26598702]; CDC20 [PMID 12018890, 19781537, 23052202]; CDK1 [PMID 10850458, 12018890, 23052202]; CDK2 [PMID 12018890, 12480548, 23052202]; CDK6 [PMID 10850458, 12018890, 23052202]; CDKN1A [PMID 10850458, 12018890, 12480548, 18210215, 18822310, 23052202]; CDNF [PMID 12018890, 23052202, 26598702]; CEBPB [PMID 12018890, 19690170, 23052202]; CELA1 [PMID 12018890, 23052202, 26598702]; CENPP [PMID 12018890, 23052202, 26598702]; CHEK1 [PMID 22484375, 27297967]; CHORDC1 [PMID 12018890, 23052202, 26598702]; CLIC3 [PMID 12018890, 23052202, 26598702]; CNNM4 [PMID 12018890, 23052202, 26598702].
ABCC1 changes the state of CNOT9 [PMID 12018890, 23052202, 26598702]; CORO6 [PMID 12018890, 23052202, 26598702]; COX6B2 [PMID 12018890, 23052202, 26598702]; CPNE1 [PMID 12018890, 23052202, 26598702]; CPNE6 [PMID 12018890, 23052202, 26598702]; CRABP1 [PMID 12018890, 23052202, 26598702]; CRBN [PMID 12018890, 23052202, 26598702]; CREB1 [PMID 25575725, 27297967]; CREBBP [PMID 12018890, 18822310, 23052202]; CRIP1 [PMID 12018890, 23052202, 26598702]; CRLF3 [PMID 12018890, 23052202, 26598702]; CRYGN [PMID 12018890, 23052202, 26598702]; CTBP1 [PMID 12018890, 23052202, 26598702]; CTF1 [PMID 12018890, 23052202, 26598702]; CTH [PMID 12018890, 23052202, 26598702]; CTNNB1 [PMID 12018890, 12181429, 23052202]; CTSL [PMID 12018890, 23052202, 26598702]; CXCL8 [PMID 10919993, 12018890, 12485947, 12504668, 15498506, 15561710 and 11 more]; CYCS [PMID 12018890, 15665116, 18359480, 18412143, 23052202]; CYGB [PMID 12018890, 23052202, 26598702]; CYP2D6 [PMID 12018890, 23052202, 26598702]; CYP3A4 [PMID 12485947, 12504668, 15498506, 15561710, 15845416, 18206979 and 1 more]; CYP3A43 [PMID 12018890, 23052202, 26598702]; CYTL1 [PMID 12018890, 15761015, 23052202]; CZIB [PMID 12018890, 23052202, 26598702].
ABCC1 changes the state of DARS1 [PMID 12018890, 23052202, 26598702]; DAXX [PMID 12018890, 17081986, 19690170, 23052202]; DBNL [PMID 12018890, 15637062, 23052202]; DCTD [PMID 12018890, 23052202, 26598702]; DCUN1D3 [PMID 12018890, 23052202, 26598702]; DDI2 [PMID 12018890, 23052202, 26598702]; DDT [PMID 12018890, 23052202, 26598702]; DDX1 [PMID 12018890, 23052202, 26598702]; DFFA [PMID 12018890, 23052202, 26598702]; DFFB [PMID 12018890, 23052202, 26598702]; DHFR [PMID 27297967, 34953855]; DHRS1 [PMID 12018890, 23052202, 26598702]; DNAJA4 [PMID 12018890, 23052202, 26598702]; DNAJB11 [PMID 12018890, 23052202, 26598702]; DNAJC7 [PMID 12018890, 23052202, 26598702]; DNMT1 [PMID 12018890, 22558281, 23052202]; DNMT3L [PMID 12018890, 23052202, 26598702]; DOK3 [PMID 12018890, 23052202, 26598702]; DPH2 [PMID 12018890, 23052202, 26598702]; DYNC2I2 [PMID 12018890, 23052202, 26598702]; E2F1 [PMID 12018890, 22484375, 23052202, 27297967, 34042274]; EEF1AKMT1 [PMID 12018890, 23052202, 26598702]; EEF1B2 [PMID 12018890, 23052202, 26598702]; EEF1D [PMID 12018890, 23052202, 26598702]; EEF1E1 [PMID 12018890, 23052202, 26598702].
ABCC1 changes the state of EFCAB13 [PMID 12018890, 23052202, 26598702]; EGFR [PMID 12018890, 23052202, 30237564]; EIF2AK2 [PMID 12018890, 23052202, 29486283]; EIF2S1 [PMID 12018890, 23052202, 29486283]; EIF4B [PMID 12018890, 23052202, 26598702]; EIF4G2 [PMID 12018890, 18491231, 23052202]; ELAVL1 [PMID 12018890, 21649584, 23052202]; EP300 [PMID 12018890, 15031205, 23052202]; ESR1 [PMID 12018890, 22558281, 23052202]; EXOC5 [PMID 12018890, 23052202, 26598702]; EXOSC5 [PMID 12018890, 23052202, 26598702]; EZH2 [PMID 12018890, 23052202, 30612216]; FAM9C [PMID 12018890, 23052202, 26598702]; FERD3L [PMID 12018890, 23052202, 26598702]; FGL1 [PMID 12018890, 23052202, 26598702]; FKBP5 [PMID 12018890, 23052202, 26598702]; FLT3 [PMID 12018890, 23052202, 32284743]; FNDC11 [PMID 12018890, 23052202, 26598702]; FOS [PMID 12018890, 18822310, 23052202]; FSCN1 [PMID 12018890, 23052202, 26598702]; FST [PMID 12018890, 23052202, 26598702]; FTH1 [PMID 12018890, 23052202, 26598702]; G6PD [PMID 12018890, 23052202, 26598702]; GALE [PMID 12018890, 23052202, 26598702]; GALK1 [PMID 12018890, 23052202, 26598702].
ABCC1 changes the state of GALK2 [PMID 12018890, 23052202, 26598702]; GAPDH [PMID 12018890, 12485947, 12504668, 15498506, 15561710, 15845416 and 4 more]; GART [PMID 12018890, 23052202, 26598702]; GAS2 [PMID 12018890, 23052202, 26598702]; GAS8-AS1 [PMID 12018890, 23052202, 26598702]; GATA3 [PMID 12018890, 19080345, 23052202]; GBP5 [PMID 12018890, 23052202, 26598702]; GCK [PMID 12018890, 23052202, 26598702]; GDI1 [PMID 12018890, 23052202, 26598702]; GDI2 [PMID 12018890, 23052202, 26598702]; GFUS [PMID 12018890, 23052202, 26598702]; GGA1 [PMID 12018890, 23052202, 26598702]; GGA3 [PMID 12018890, 23052202, 26598702]; GKN1 [PMID 12018890, 23052202, 26598702]; GLI3 [PMID 12018890, 23052202, 27793025]; GLTP [PMID 12018890, 23052202, 26598702]; GLUL [PMID 12018890, 23052202, 26598702]; GMPS [PMID 12018890, 23052202, 26598702]; GOLPH3 [PMID 12018890, 23052202, 26598702]; GOPC [PMID 12018890, 23052202, 26598702]; GPD1 [PMID 12018890, 23052202, 26598702]; GPKOW [PMID 12018890, 23052202, 26598702]; GPR119 [PMID 12018890, 23052202, 26598702]; GSC [PMID 12018890, 23052202, 26598702]; GSDMC [PMID 12018890, 23052202, 26598702].
ABCC1 changes the state of GSN [PMID 12018890, 23052202, 26598702]; GSTA1 [PMID 4980931, 7372607, 10644574, 11023036, 11134001, 11159893 and 11 more]; GSTA3 [PMID 12485947, 12504668, 15454730, 15498506, 15561710, 15595823 and 2 more]; GSTM1 [PMID 12485947, 12504668, 15498506, 15561710, 15845416, 19053318 and 1 more]; GSTM5 [PMID 12018890, 23052202, 26598702]; GSTZ1 [PMID 9396740, 11327815, 12018890, 12485947, 12504668, 12852784 and 7 more]; HACL1 [PMID 12018890, 23052202, 26598702]; HAGH [PMID 12018890, 23052202, 26598702]; HARS1 [PMID 12018890, 23052202, 26598702]; HARS2 [PMID 12018890, 23052202, 26598702]; HDAC1 [PMID 12018890, 18210215, 23052202]; HENMT1 [PMID 12018890, 23052202, 26598702]; HK1 [PMID 12018890, 23052202, 26598702]; HK2 [PMID 12018890, 23052202, 26598702]; HMGB1 [PMID 12018890, 23052202, 27807322]; HNMT [PMID 12018890, 23052202, 26598702]; HRAS [PMID 9345283, 12485947, 12504668, 15498506, 15561710, 15845416 and 1 more]; HSD3B2 [PMID 12018890, 23052202, 26598702]; HYKK [PMID 12018890, 23052202, 26598702]; IDNK [PMID 12018890, 23052202, 26598702]; IFNG [PMID 12485947, 12504668, 15498506, 15561710, 15845416, 16321374 and 4 more]; IGFBP2 [PMID 12018890, 23052202, 26598702]; IGHA1 [PMID 12018890, 23052202, 26598702]; IGHV1-69 [PMID 12018890, 23052202, 26598702]; IGKC [PMID 12018890, 23052202, 26598702].
ABCC1 changes the state of IGKV1-5 [PMID 12018890, 23052202, 26598702]; IGL [PMID 12018890, 23052202, 26598702]; IGLV3-21 [PMID 12018890, 23052202, 26598702]; IGLV3-25 [PMID 12018890, 23052202, 26598702]; IL10 [PMID 12485947, 12504668, 15498506, 15561710, 15845416, 18214930 and 1 more]; IL13 [PMID 12018890, 12485947, 12504668, 15498506, 15561710, 15845416 and 7 more]; IL18 [PMID 12018890, 23052202, 35226250]; IL1B [PMID 12018890, 21078271, 23052202, 23253724, 24444433, 26892147 and 3 more]; IL1F10 [PMID 12018890, 23052202, 26598702]; IL1RN [PMID 12018890, 23052202, 26598702]; IL2 [PMID 16321374, 27297967]; IL36A [PMID 12018890, 23052202, 26598702]; IL3RA [PMID 12018890, 23052202, 26598702]; IL4 [PMID 12485947, 12504668, 15498506, 15561710, 15845416, 18214930 and 1 more]; IL6 [PMID 12018890, 12485947, 12504668, 15498506, 15561710, 15845416 and 11 more]; ILKAP [PMID 12018890, 23052202, 26598702]; JOSD2 [PMID 12018890, 23052202, 26598702]; JUN [PMID 12018890, 18822310, 20074581, 23052202]; KAT2B [PMID 22484375, 27297967]; KCTD5 [PMID 12018890, 23052202, 26598702]; KCTD9 [PMID 12018890, 23052202, 26598702]; KHK [PMID 12018890, 23052202, 26598702]; KIT [PMID 12018890, 23052202, 27793025]; KLHL14 [PMID 12018890, 23052202, 26598702]; KLHL32 [PMID 12018890, 23052202, 26598702].
ABCC1 changes the state of KLK3 [PMID 12018890, 19131511, 23052202]; KPNA2 [PMID 12018890, 19080345, 23052202]; KRTAP19-1 [PMID 12018890, 23052202, 26598702]; LASP1 [PMID 12018890, 23052202, 26598702]; LGALSL [PMID 12018890, 23052202, 26598702]; LIMD1 [PMID 12018890, 23052202, 26598702]; LITAF [PMID 12018890, 23052202, 26598702]; LPAR4 [PMID 12018890, 23052202, 26598702]; LRRK1 [PMID 12018890, 23052202, 26598702]; LSM12 [PMID 12018890, 23052202, 26598702]; LYPLA2 [PMID 12018890, 23052202, 26598702]; MAP1LC3B [PMID 12018890, 23052202, 30677399]; MAP2K2 [PMID 12018890, 23052202, 26598702]; MAPK11 [PMID 12018890, 23052202, 26598702]; MAPK8IP1 [PMID 12018890, 18566239, 23052202]; MAT2B [PMID 12018890, 23052202, 26598702]; MCL1 [PMID 12018890, 23052202, 24956101]; MCM2 [PMID 12018890, 23052202, 26598702]; MCM7 [PMID 12018890, 23052202, 26598702]; MDFI [PMID 12018890, 23052202, 26598702]; MDH1 [PMID 12018890, 23052202, 26598702]; MED1 [PMID 12018890, 23052202, 26598702]; MESD [PMID 12018890, 23052202, 26598702]; METAP1 [PMID 12018890, 23052202, 26598702]; METTL1 [PMID 12018890, 23052202, 26598702].
ABCC1 changes the state of METTL14 [PMID 12018890, 23052202, 35226250]; MICU3 [PMID 12018890, 23052202, 26598702]; MIF [PMID 12018890, 23052202, 26598702]; MKNK1 [PMID 12018890, 23052202, 29042487]; MMP1 [PMID 12018890, 21078271, 23052202, 23253724]; MMP2 [PMID 12018890, 12485947, 12504668, 15147517, 15498506, 15561710 and 11 more]; MMP9 [PMID 12018890, 12485947, 12504668, 15147517, 15498506, 15561710 and 7 more]; MRPL37 [PMID 12018890, 23052202, 26598702]; MSH2 [PMID 12018890, 23052202, 26598702]; MSI1 [PMID 12018890, 23052202, 29486283]; MT1G [PMID 12018890, 23052202, 26598702]; MT1H [PMID 12018890, 23052202, 26598702]; MT1JP [PMID 12018890, 23052202, 26598702]; MT1X [PMID 12018890, 23052202, 26598702]; MT2A [PMID 12018890, 23052202, 26598702]; MT3 [PMID 12018890, 23052202, 26598702]; MTAP [PMID 12018890, 23052202, 26598702]; MTF2 [PMID 12018890, 23052202, 26598702]; MTFR1L [PMID 12018890, 23052202, 26598702]; MYBPH [PMID 12018890, 23052202, 26598702]; MYC [PMID 12018890, 15761015, 19408305, 23052202]; NABP1 [PMID 12018890, 23052202, 26598702]; NANP [PMID 12018890, 23052202, 26598702]; NANS [PMID 12018890, 23052202, 26598702]; NAPB [PMID 12018890, 23052202, 26598702].
ABCC1 changes the state of NAPG [PMID 12018890, 23052202, 26598702]; NBPF4 [PMID 12018890, 23052202, 26598702]; NCOA2 [PMID 12018890, 19131511, 23052202]; NDOR1 [PMID 12018890, 23052202, 26598702]; NFKB1 [PMID 12018890, 12485947, 12504668, 15314284, 15498506, 15561710 and 4 more]; NLRP3 [PMID 12018890, 23052202, 35226250]; NPHP4 [PMID 12018890, 23052202, 26598702]; NPLOC4 [PMID 12018890, 23052202, 26598702]; NR3C1 [PMID 12018890, 17081986, 23052202]; NSDHL [PMID 12018890, 23052202, 26598702]; NTAQ1 [PMID 12018890, 23052202, 26598702]; NUBP1 [PMID 12018890, 23052202, 26598702]; NUDT10 [PMID 12018890, 23052202, 26598702]; NUDT12 [PMID 12018890, 23052202, 26598702]; NUDT4 [PMID 12018890, 23052202, 26598702]; ODC1 [PMID 12018890, 23052202, 26598702]; OLIG2 [PMID 12018890, 23052202, 26598702]; OPTN [PMID 12018890, 23052202, 26598702]; OVOL2 [PMID 12018890, 23052202, 26598702]; PABPC4 [PMID 12018890, 23052202, 26598702]; PACSIN2 [PMID 12018890, 23052202, 26598702]; PAK2 [PMID 12018890, 23052202, 26598702]; PARP1 [PMID 10382944, 10477740, 10648417, 10766178, 10850458, 11082532 and 74 more]; PCBP1 [PMID 12018890, 23052202, 26598702]; PCBP2 [PMID 12018890, 23052202, 26598702].
ABCC1 changes the state of PCDH17 [PMID 12018890, 23052202, 26598702]; PCSK7 [PMID 12018890, 23052202, 26598702]; PDCD2 [PMID 12018890, 23052202, 26598702]; PFN2 [PMID 12018890, 23052202, 26598702]; PFN4 [PMID 12018890, 23052202, 26598702]; PGD [PMID 12018890, 23052202, 26598702]; PGK1 [PMID 12018890, 23052202, 26598702]; PGM1 [PMID 12018890, 23052202, 26598702]; PGM3 [PMID 12018890, 23052202, 26598702]; PGR [PMID 25752796, 27297967]; PHB1 [PMID 12018890, 23052202, 26598702]; PHGDH [PMID 12018890, 23052202, 26598702]; PHOSPHO2 [PMID 12018890, 23052202, 26598702]; PHYHIPL [PMID 12018890, 23052202, 26598702]; PIGH [PMID 12018890, 23052202, 26598702]; PIN1 [PMID 12018890, 23052202, 30093655]; PIP4P1 [PMID 12018890, 23052202, 26598702]; PKNOX2 [PMID 12018890, 23052202, 26598702]; PLA2G6 [PMID 12018890, 23052202, 26598702]; PLA2R1 [PMID 12018890, 23052202, 26598702]; PLAU [PMID 12018890, 15962302, 23052202]; PLCD1 [PMID 12018890, 23052202, 26598702]; PLEKHM2 [PMID 12018890, 23052202, 26598702]; PML [PMID 9834237, 12018890, 15748426, 17081986, 20378816, 20609355 and 6 more]; POLD1 [PMID 12018890, 23052202, 26598702].